MNXR203162: reaction in the MetaNetX namespace

Reaction: reduced [NADPH--hemoprotein reductase] (MNXM1090405) + (21S)-21-acetoxyl-apo-melianone (MNXM1411688) + O2 (MNXM735438) = oxidized [NADPH--hemoprotein reductase] (MNXM1090406) + (21S)-21-acetyl-1-hydroxy-apo-melianone (MNXM1411694) + H2O (WATER)
Not balanced or not checked.

The same reaction in each source database:
- Rhea 80315: (21S)-21-acetoxyl-apo-melianone + reduced [NADPH--hemoprotein reductase] + O2 = (21S)-21-acetyl-1-hydroxy-apo-melianone + oxidized [NADPH--hemoprotein reductase] + H2O + H(+)
